CDCA8 (cell division cycle associated 8)
Signalling relations curated in SPIKE. Organism: Homo sapiens.

- Member of: Mitotic Spindle (complex)
- Upstream: TTK activates (+) CDCA8 by phosphorylation [Kang 2009, PMID 19228686]
- Interacts with: BIRC5 (Y2H) [PMID 17099693, 17145710]